MNXR142285: reaction in the MetaNetX namespace

Reaction: 2,4',6,6'-Tetranitro-2',4-azoxytoluene (MNXM1370729) = 2-hydroxylamino-4,6-dinitrotoluene (MNXM2475)
Not balanced or not checked.
Compounds:
- 2,4',6,6'-Tetranitro-2',4-azoxytoluene (MNXM1370729; seedM:cpd15118), C14H10N6O9, charge 0, SMILES CC1=C(N=[N+]([O-])C2=CC([N+](=O)[O-])=C(C)C([N+](=O)[O-])=C2)C=C([N+](=O)[O-])C=C1[N+](=O)[O-]
- 2-hydroxylamino-4,6-dinitrotoluene (MNXM2475; chebi:19644), C7H7N3O5, charge 0, SMILES CC1=C([N+](=O)[O-])C=C([N+](=O)[O-])C=C1NO

The same reaction in each source database:
- ModelSEED rxn07827: 2-Hydroxylamino-4,6-dinitrotoluene = 2,4',6,6'-Tetranitro-2',4-azoxytoluene
